Organism: Pseudomonas aeruginosa PAO1
Location: Unknown
General function: proteolysis
Specific function: cysteine-type endopeptidase activity

## Gene Ontology
Function: cysteine-type endopeptidase activity
Process: proteolysis

Protein: hypothetical protein (PA4016)